Organism: Mus musculus

Receptors in cell-cell communication lists:
Cd59b (CD59B glycoprotein): listed by ConnectomeDB2025; inferred from the human pair; PMID 16844690

Ligand: C9
Protein name: Complement component C9